MNXR183132: reaction in the MetaNetX namespace

Reaction: (4dGlc)1(GalA)1 (MNXM172499) = 2 Pectate (MNXM739248) + H2O (WATER)
Not balanced or not checked.
Compounds:
- (4dGlc)1(GalA)1 (MNXM172499; seedM:cpd21691)
- Pectate (MNXM739248; sabiorkM:5104), C18H26O19, charge 0, SMILES O=C(O)[C@H]1O[C@H](O[C@@H]2[C@H](O)[C@@H](O)[C@@H](O[C@@H]3[C@H](O)[C@@H](O)[C@H](O)O[C@@H]3C(=O)O)O[C@@H]2C(=O)O)[C@H](O)[C@@H](O)[C@H]1O
- H2O (WATER; mnx:WATER), H2O, charge 0, SMILES [H]O[H]

The same reaction in each source database:
- ModelSEED rxn39668: H2O + 2 Pectate = (4dGlc)1(GalA)1
